GLP-1 receptor agonist
KEGG drug group DG01493
Also called: Glucagon-like peptide 1 receptor agonist

Class:
Antidiabetic agent
DG02044  Hypoglycemic agent

Members:
D04121  Exenatide (JAN/USAN/INN)  <US>
D06404  Liraglutide (USAN/INN); Liraglutide (genetical recombination) (JAN)  <JP/US>
D09729  Lixisenatide (JAN/USAN/INN)
D08843  Albiglutide (USAN); Albiglutide (genetical recombination) (JAN)
D09889  Dulaglutide (USAN/INN); Dulaglutide (genetical recombination) (JAN)  <JP/US>
D10025  Semaglutide (USAN/INN); Semaglutide (genetical recombination) (JAN)  <JP/US>
D11924  Beinaglutide (INN)
D11360  Tirzepatide (JAN/USAN)  <JP/US>
Danuglipron
D11910  Danuglipron (USAN)
D11911  Danuglipron tromethamine (USAN)
Orforglipron
D12536  Orforglipron (USAN)
D12529  Orforglipron calcium (USAN)
Lotiglipron
D12555  Lotiglipron (USAN)
D12735  Lotiglipron tromethamine (USAN)
D09723  Taspoglutide (USAN/INN)
D10970  Pegapamodutide (USAN/INN)
D12225  Mazdutide (USAN/INN)
D12341  Vurolenatide (USAN/INN)
D12861  Pemvidutide (USAN/INN)
D12898  Survodutide (USAN/INN)

Comment:
ATC code: A10BJ
